Type: complex
Organism: Homo sapiens

Targets:
[this complex] up-regulates Cell_adhesion (phenotype) (indirect). PMID 25388208
[this complex] up-regulates the activity of PTK2 (indirect). PMID 15688067
[this complex] up-regulates the activity of VCAM1 by binding. PMID 10438935

Regulator: AD/b2 integrin
Identifier: SIGNOR-C172
Members: ITGB2, ITGAD